Curated chemical-gene interactions, Comparative Toxicogenomics Database
Organism: Mus musculus

Effects on cell and tissue processes:
- the compound inhibits the reaction [Cyclizine results in increased apoptotic process], in RAW 264.7 Cells, Macrophages (PMID 38314619)

Compound: acetyl-aspartyl-glutamyl-valyl-aspartyl-chloromethyl ketone (MeSH C000600129)
